MNXR122826: RXN-9449.c

Reaction: acetyl-CoA + N6,N6,O-tridemethylpuromycin = N-acetyl-N6,N6,O-tridemethylpuromycin + H(+) + CoA
Mass and charge balanced.

The same reaction in each source database:
- MetaCyc RXN-9449: N6,N6,O-tridemethylpuromycin + acetyl-CoA => H+ + N-acetyl-N6,N6,O-tridemethylpuromycin + coenzyme A
- ModelSEED rxn25578 (RXN-9449.c): Acetyl-CoA + N6,N6,O-tridemethylpuromycin = CoA + H+ + N-acetyl-N6,N6,O-tridemethylpuromycin
